alpha-D-Glc-(1->4)-alpha-D-GalNAc-(1->3)-alpha-D-GalNAc-diphospho-ditrans,octacis-undecaprenol (cpd47365) in ModelSEED biochemistry

formula C77H126N2O22P2, charge -2, mass 1493.79; SMILES CC(=O)N[C@H]1[C@@H](O[C@H]2[C@@H](O)[C@@H](CO)O[C@H](OP(=O)([O-])OP(=O)([O-])OC/C=C(/C)CC/C=C(/C)CC/C=C(/C)CC/C=C(/C)CC/C=C(/C)CC/C=C(/C)CC/C=C(/C)CC/C=C(/C)CC/C=C(\C)CC/C=C(\C)CCC=C(C)C)[C@@H]2NC(C)=O)O[C@H](CO)[C@H](O[C@H]2O[C@H](CO)[C@@H](O)[C@H](O)[C@H]2O)[C@@H]1O; InChIKey SOBKYJIPTAAVSB-GWVNOCLOSA-L

Synonyms: alpha-D-glucopyranosyl-(1->4)-N-acetyl-alpha-D-galactosaminyl-(1->3)-N-acetyl-alpha-D-galactosaminyldiphospho-ditrans,octacis-undecaprenol

MetaCyc CPD-23933

Formed in:
- UDP-glucose + alpha-D-GalNAc-(1->3)-alpha-D-GalNAc-diphospho-ditrans,octacis-undecaprenol <=> UDP + H+ + alpha-D-Glc-(1->4)-alpha-D-GalNAc-(1->3)-alpha-D-GalNAc-diphospho-ditrans,octacis-undecaprenol (rxn57272)
Consumed in:
- UDP-D-galactopyranose + alpha-D-Glc-(1->4)-alpha-D-GalNAc-(1->3)-alpha-D-GalNAc-diphospho-ditrans,octacis-undecaprenol <=> UDP + H+ + beta-D-Gal-(1->4)-alpha-D-Glc-(1->4)-alpha-D-GalNAc-(1->3)-alpha-D-GalNAc-PP-Und (rxn58991)